Caption: Oncometabolites epigenetic and pseudohypoxia effects. Oncometabolites act as competitive inhibitors of αKG-dependent dioxygenases (αKGDDs) such as the KDMs and TETs families responsible for the modulation of chromatin by demethylation of histones and DNA CpG islands, respectively. The inhibition of PHDs blocks the HIF proline hydroxylation for the ubiquitin-proteasome degradation leading to HIF stabilization and activation of the hypoxia signalling pathway establishing a pseudo-hypoxic phenotype. KDMs, lysine histone demethylases; TETs, ten-eleven translocation; K, lysine; C, cytosine; P, proline; PHDs, prolyl hydroxylases; HIF, hypoxia-inducible factor; Ub, ubiquitin.
Paper: From Metabolism to Genetics and Vice Versa: The Rising Role of Oncometabolites in Cancer Development and Therapy. Emanuela Di Gregorio, et al. Int J Mol Sci. 2021 Jun;22(11):5574. PMC8197491, F2
Pathway figure: From Metabolism to Genetics and Vice Versa: The Rising Role of Oncometabolites in Cancer Development and Therapy
